Causal activity model. Organism: Homo sapiens.

1. acetylcholine-gated monoatomic cation-selective channel activity, enabled by acetylcholine-gated channel complex (made of CHRNA2, CHRNB2) [PMID 24467848]
   cation (located in extracellular region) => cation (located in cytoplasm) [PMID 24467848]
   occurs in: synapse [PMID 24467848]
   part of: acetylcholine receptor signaling pathway [PMID 24467848]
   small-molecule activator (+): acetylcholine

Gene products: CHRNA2, CHRNB2

Model: Low agonist sensitivity (CHRNA2)3:(CHRNB2)2 nAChR activated by Acetylcholine. (Human)